Reaction: O-linoelaidylcarnitine (MNXM1372513) [side 1] = O-linoelaidylcarnitine (MNXM1372513) [side 2]
Mass and charge balanced. Transport between compartments.
Compounds:
- O-linoelaidylcarnitine (MNXM1372513; chebi:72715), C25H45NO4, charge 0, SMILES CCCCC/C=C/C/C=C/CCCCCCCC(=O)OC(CC(=O)[O-])C[N+](C)(C)C

The same reaction in each source database:
- BiGG: Linoelaidyl carnitine [model boundary] = Linoelaidyl carnitine [extracellular]
- BiGG: Linoelaidyl carnitine [mitochondrion] = Linoelaidyl carnitine [cytosol]
- BiGG: Linoelaidyl carnitine [cytosol] = Linoelaidyl carnitine [extracellular]
- VMH: Linoelaidyl carnitine [cytosol] => Linoelaidyl carnitine [mitochondrion]
- VMH: Linoelaidyl carnitine [extracellular] => Linoelaidyl carnitine [cytosol]

Names: Exchange of 6Z,9Z-Octadecadienoylcarnitine; Transport into the mitochondria (carnitine); Transport of 6Z,9Z-Octadecadienoylcarnitine

Source identifiers: BiGG EX_lneldccrn_e, BiGG LNELDCCRNt, BiGG LNELDCCRNtr, VMH LNELDCCRNt, VMH LNELDCCRNtr
MetaNetX MNXR101102
